References for The Pore-forming ESAT-6 Protein (ESAT-6) Family (TC 1.C.95)
============================================================

Callahan, B., K. Nguyen, A. Collins, K. Valdes, M. Caplow, D.K. Crossman, A.J. Steyn, L. Eisele, and K.M. Derbyshire. (2010). Conservation of structure and protein-protein interactions mediated by the secreted mycobacterial proteins EsxA, EsxB, and EspA. J. Bacteriol. 192: 326-335.
Gröschel, M.I., F. Sayes, R. Simeone, L. Majlessi, and R. Brosch. (2016). ESX secretion systems: mycobacterial evolution to counter host immunity. Nat. Rev. Microbiol. 14: 677-691.
Nuñez-Garcia, J., S.H. Downs, J.E. Parry, D.A. Abernethy, J.M. Broughan, A.R. Cameron, A.J. Cook, R. de la Rua-Domenech, A.V. Goodchild, J. Gunn, S.J. More, S. Rhodes, S. Rolfe, M. Sharp, P.A. Upton, H.M. Vordermeier, E. Watson, M. Welsh, A.O. Whelan, J.A. Woolliams, R.S. Clifton-Hadley, and M. Greiner. (2018). Meta-analyses of the sensitivity and specificity of ante-mortem and post-mortem diagnostic tests for bovine tuberculosis in the UK and Ireland. Prev Vet Med 153: 94-107.
Smith, J., J. Manoranjan, M. Pan, A. Bohsali, J. Xu, J. Liu, K.L. McDonald, A. Szyk, N. LaRonde-LeBlanc, and L.Y. Gao. (2008). Evidence for pore formation in host cell membranes by ESX-1-secreted ESAT-6 and its role in Mycobacterium marinum escape from the vacuole. Infect. Immun. 76: 5478-5487.
Tak, U., T. Dokland, and M. Niederweis. (2021). Pore-forming Esx proteins mediate toxin secretion by Mycobacterium tuberculosis. Nat Commun 12: 394.